Top network comparisons
Identification of unique expression signatures and therapeutic targets in esophageal squamous cell carcinoma. Wusheng Yan, et al. BMC Res Notes. 2012;5:73-73. PMC3283499, F4

Top network comparisons. A. N vs. T - Organ Development and Nutrition Disease network. B. NB vs. T - Molecular Transport and Small Molecule Biochemistry network. C. ND vs. T - Cancer and Cellular Growth and Proliferation network. D. NB vs. ND - Organ Development, Nutritional Disease network. Maps were created by Ingenuity Pathway Analysis software. Red icons depict genes up-regulated; green icons depict down-regulated genes. Color intensity represents the degree of dysregulation, for example, the dark red indicates more overexpression than light red. Lines show interactions between proteins.
